CREB1 (Homo sapiens): relations recorded in Comparative Toxicogenomics Database
Pathway Commons computed the links between genes from records about chemicals. Many just mean that two genes share a chemical or a treatment in the cited papers.

CREB1 changes the state of CXCL8 [PMID 23526216].
CREB1 controls expression of CCN4 [PMID 19238344]; FOS [PMID 15466214]; IL11 [PMID 22138297]; MIR630 [PMID 32433928]; MMP7 [PMID 25847246]; MUC5AC [PMID 33421718]; PPP2CA [PMID 23288922]; PTGS2 [PMID 18648741]; TNF [PMID 23288922].
CREB1 has its expression controlled by PSME4 [PMID 32368861]; WNT3A.
CREB1 has its state changed by ABCC1 [PMID 25575725, 27297967]; ABCC11 [PMID 20718756, 25575725]; ABCC2 [PMID 15864128, 25575725]; ABCC4 [PMID 21483698, 25575725]; ABCG2 [PMID 17032904, 18829547, 19232821, 21971989, 25575725]; ACE [PMID 12164941, 14738173]; ADRA2A [PMID 17680988]; ADRA2B [PMID 17680988]; ADRA2C [PMID 17680988]; ADRB2 [PMID 12164941, 17369603]; AKAP13 [PMID 24701590]; ANXA1 [PMID 12164941, 21777521]; APP; AQP7 [PMID 11972053, 32406909]; AQP9 [PMID 11972053, 19341753, 32406909]; ARID5B [PMID 24712521, 25575725]; AS3MT [PMID 28537708, 32406909]; BDNF; BMAL1 [PMID 29061316]; CAT [PMID 10899936, 12164941]; CTSL [PMID 23968587, 32406909]; CXCL2; CYP2D6 [PMID 21402134, 23288922]; CYP2E1 [PMID 15051535, 23288922]; CYP3A4 [PMID 21402134, 23288922].
CREB1 has its state changed by CYP3A5 [PMID 21402134, 23288922]; DUSP1 [PMID 12164941, 21911040]; EGF [PMID 12164941, 17805209]; FGF20 [PMID 12164941, 12360478]; GDNF [PMID 10915780, 11002419, 36565944]; GSTM2 [PMID 10905636, 12164941]; GSTM3 [PMID 10905636, 12164941]; GSTO1 [PMID 16930657, 32406909]; HIF1A [PMID 12164941, 20042640]; HMOX1 [PMID 12164941, 19428335, 22155307]; HPGD [PMID 12164941, 19584167]; IL10 [PMID 7582491, 12164941, 12548226]; IL1A [PMID 8218930, 12164941, 15167967, 21513769]; IL1B [PMID 1515551, 7582491, 9266823, 11229466, 11854442, 12164941 and 25 more]; LEP [PMID 16154199, 29967158, 30610963]; MPO [PMID 1666626, 23288922]; MTHFR [PMID 24241962, 25575725]; NOS2 [PMID 12164941, 21147091]; NTF3 [PMID 31676349]; OGA; OSM; PDGFA [PMID 12164941, 19201774]; PLD1 [PMID 12164941, 17640750]; PLD2 [PMID 12164941, 17640750]; PNP [PMID 12928150, 19248796, 32406909].
CREB1 has its state changed by PRKAA1 [PMID 25575725]; PRKAA2 [PMID 25575725]; PTEN [PMID 12807996]; PTGES [PMID 12164941, 17369862, 19428335, 20042640]; PTGES2 [PMID 12164941]; PTGS1 [PMID 10231640, 10718109, 12164941, 14508638, 16894348, 17084486 and 1 more]; PTGS2 [PMID 7575673, 8621535, 8662662, 9266823, 9705326, 10231640 and 54 more]; RPS6KA1 [PMID 1545823, 2052361, 2573431, 7551568, 7608156, 7798217 and 143 more]; RPS6KA3 [PMID 1545823, 2052361, 2573431, 7551568, 7608156, 7798217 and 138 more]; SIRT1 [PMID 12164941, 20844277, 23257246]; SLC19A1 [PMID 25078587, 25575725]; SLC22A6 [PMID 16098483, 25575725, 27377006, 28890383]; SLC22A7 [PMID 12065749, 15901346, 25575725]; SLC22A8 [PMID 16098483, 25575725, 27377006, 28890383, 35019195]; SLC28A1 [PMID 19139132, 19155497]; SLC46A1 [PMID 21879757, 25575725]; SLCO1A2 [PMID 16702441, 25575725]; SLCO1B1 [PMID 16479312, 24712521, 25575725, 32406909]; SOD2 [PMID 12164941, 14514642]; TNF [PMID 1515551, 1993070, 9576062, 12164941, 12743569, 15489888 and 9 more]; VEGFA [PMID 12164941, 21681689].
CREB1 is affected by (+)-epicatechin-3-O-gallate [PMID 29061316]; (-)-anisomycin [PMID 12660819]; (-)-epigallocatechin 3-gallate [PMID 22079256, 29061316]; (R)-adrenaline; 1,1,1-Trichloro-2-(o-chlorophenyl)-2-(p-chlorophenyl)ethane [PMID 18791200, 20678559]; 1,1-bis(2-aminoethyl)-2-hydroxy-3-oxotriazane [PMID 19238344]; 1,2-naphthoquinone; 1,3-benzothiazole-2-thiol [PMID 20385217]; 1-bromopropane [PMID 19189864]; 1-chloro-2,4-dinitrobenzene [PMID 20385217]; 1-fluoro-2,4-dinitrobenzene [PMID 20385217]; 2,4-D [PMID 29633193]; 2,4-dinitrobenzenesulfonic acid [PMID 20385217]; 2-(2-amino-3-methoxyphenyl)chromen-4-one [PMID 15466214, 15608143, 18001288, 28601556, 31790661]; 2-methyl-6-(phenylethynyl)pyridine [PMID 31981724]; 2-naphthylamine [PMID 18247414]; 3-isobutyl-1-methyl-7H-xanthine [PMID 29179997]; 4,4'-sulfonyldiphenol [PMID 33749030]; 4-(N-nitrosomethylamino)-1-(3-pyridyl)butan-1-one [PMID 16671086]; 4-aminobenzoic acid [PMID 20385217]; 4-hydroxynon-2-enal [PMID 12419474, 16337876]; 4-nonylphenol [PMID 23626723]; 4-tert-octylphenol [PMID 23626723, 32466334]; 5-azacytidine [PMID 19155497]; 9-cis-retinoic acid [PMID 16280361].
CREB1 is affected by Atractylone [PMID 35104500]; BAPTA [PMID 21443188]; Copper [PMID 15367699, 30911355]; DDE [PMID 27589886]; DDT [PMID 18791200]; FR900359 [PMID 37730182]; GW 1929 [PMID 20032081]; Ginkgolide C [PMID 18001288]; Glyphosate [PMID 31295307]; Indeno[1,2,3-cd]pyrene [PMID 32251684]; JTE-013 [PMID 18612546]; KT 5823 [PMID 18001288]; Kukoamine B [PMID 26065936]; LY294002 [PMID 19962417, 25605016, 29061316]; Lactic Acid [PMID 30851411]; Manganese [PMID 32659473]; Mitotane [PMID 18791200]; N(alpha)-methyl-L-tryptophan [PMID 31054353]; N-[2-(4-bromocinnamylamino)ethyl]isoquinoline-5-sulfonamide [PMID 12164941, 16671086, 19654912, 30269738, 34070360]; N-acetyl-L-cysteine [PMID 32433928]; N-methyl-4-phenylpyridinium [PMID 24269647]; N-methyl-D-aspartic acid [PMID 26065936]; Nicotine [PMID 18247414, 21113126, 25847246]; Resveratrol [PMID 18222423, 20080969, 25605016, 26446263]; Ro 31-8220 [PMID 16280361, 22138297].
CREB1 is affected by Rosiglitazone [PMID 15908479, 20032081]; SB 203580 [PMID 12660819, 22138297, 25605016, 28049186, 28601556]; SB 415286 [PMID 23292070]; SB-202190 [PMID 21333516, 23288922, 34963561]; Selenium [PMID 19244175]; TDZD-8 [PMID 24824809]; U-73122 [PMID 33421459]; U0126 [PMID 16280361, 17003459]; Ursonic acid [PMID 31790661]; Vitamin E [PMID 19244175]; Xamoterol [PMID 16671086]; Yessotoxin [PMID 25576684]; Zinc deficiency [PMID 18356318, 18593933]; acrolein [PMID 16337876, 31639409, 32699268]; adenosine [PMID 34070360]; all-trans-retinoic acid [PMID 15498508, 16280361]; all-trans-retinol [PMID 16280361, 16510265]; alpha-pinene [PMID 32699268]; ammonium hexachloroplatinate [PMID 20385217]; anandamide [PMID 30610963]; anthra[1,9-cd]pyrazol-6(2H)-one [PMID 25605016]; arsenite(3-) [PMID 32406909]; atenolol [PMID 16671086]; bathocuproine disulfonic acid [PMID 15477007]; benzo[a]pyrene [PMID 18247414, 20624995, 32255272].
CREB1 is affected by benzo[a]pyrene diol epoxide I [PMID 26238291]; beta-naphthoflavone [PMID 32858204]; bilobalide [PMID 18001288]; biphenyl-4-amine [PMID 32433928]; bisphenol A [PMID 15642633, 19654912, 20096755, 21813366, 26060449, 28244015 and 2 more]; bucladesine [PMID 12164941, 36565944]; cabergoline [PMID 35104500]; cadmium atom [PMID 14499349, 21694771]; cadmium dichloride [PMID 22521884, 25786521, 27884605]; cadmium sulfate [PMID 18654764]; caffeine [PMID 26367767, 35688186, 35917217]; cannabidiol [PMID 28601556]; casticin [PMID 27862857]; chelator [PMID 30911355]; chloropicrin [PMID 26352163]; cilostazol [PMID 12807996]; cinnamaldehyde [PMID 20385217]; cisplatin [PMID 27392435]; cobalt dichloride [PMID 18654764]; colforsin daropate hydrochloride [PMID 10908723, 15522277, 15725338, 17141199, 17460731, 17680988 and 8 more]; copper(II) sulfate [PMID 19549813, 37353053]; cordycepin [PMID 30269738, 34070360]; coumarin [PMID 35688186]; daunorubicin [PMID 34963561]; dexamethasone [PMID 16239108].
CREB1 is affected by dieldrin [PMID 31068361]; dimethylarsinous acid [PMID 23487506]; dioxygen [PMID 34998824]; disulfiram [PMID 15367699]; dizocilpine maleate [PMID 31981724]; dorsomorphin [PMID 23466342, 32347098]; doxycycline [PMID 36565944]; enzyme inhibitor [PMID 23301498]; ethanol [PMID 19332462, 33516933]; ethyl methanesulfonate [PMID 23649840]; ethylene glycol bis(2-aminoethyl)tetraacetic acid [PMID 21443188]; etoposide [PMID 20573984]; eugenol [PMID 20385217]; folic acid [PMID 21867686, 25629700]; formaldehyde [PMID 20655997, 22138297, 23649840]; gallic acid [PMID 29061316]; gallocatechin [PMID 29061316]; glycyrrhizinic acid [PMID 29452068]; histamine [PMID 29452068]; hydrogen peroxide [PMID 18951874, 20302854, 29061316]; hydrolysable tannin [PMID 15976037]; hydroquinone [PMID 23288922]; isotretinoin [PMID 16280361]; ivermectin [PMID 32959892]; ketoconazole [PMID 12164941].
CREB1 is affected by lead(0) [PMID 37386098]; lead(II) chloride [PMID 18654764]; lipopolysaccharide [PMID 22952890, 30269738]; lithium chloride [PMID 18830594]; menadione [PMID 19082730]; methamphetamine [PMID 33421459]; methotrexate [PMID 25339124, 25575725]; methyl methanesulfonate [PMID 23649840]; methyl salicylate [PMID 20385217]; methylarsonous acid [PMID 20886546]; methylisothiazolinone [PMID 31629900]; methylmercury chloride [PMID 28001369, 36565944]; monosodium L-glutamate [PMID 31981724]; mycophenolic acid [PMID 20302854]; nickel sulfate [PMID 20385217, 23526216]; nifedipine [PMID 20128810]; o-anisidine [PMID 28089782]; okadaic acid [PMID 34963561]; oxybenzone [PMID 36581016]; ozone [PMID 32699268]; paxilline [PMID 12807996]; peroxynitrous acid [PMID 20128810]; phenol [PMID 20385217]; phorbol 13-acetate 12-myristate [PMID 10601319, 18791200, 19282384, 20032081, 21047949, 31068361]; phytol [PMID 24853760].
CREB1 is affected by piperine [PMID 15531295]; platycodin D [PMID 21995379]; potassium chloride [PMID 20128810]; potassium chromate [PMID 22079256]; potassium dichromate [PMID 23718831]; proanthocyanidin [PMID 26802905]; prostaglandin E2 [PMID 12164941, 23526216]; pyrrolidine dithiocarbamate [PMID 15477007]; quercetin [PMID 18001288]; rotenone [PMID 29955902, 33512557]; rubimaillin [PMID 23466342]; selumetinib [PMID 31790661]; silver molecular entity [PMID 29703973]; simvastatin [PMID 20191585]; sodium arsenite [PMID 12660819, 14523996, 19082730, 27884605, 28589171]; sodium dodecyl sulfate [PMID 20385217]; sphingosine 1-phosphate [PMID 18612546]; staurosporine [PMID 18001288]; suramin [PMID 18612546]; tamibarotene [PMID 15498508]; tert-butyl hydroperoxide [PMID 12419474, 17003459]; thiram [PMID 20385217]; troglitazone [PMID 15908479]; tyrphostin AG 1478 [PMID 16671086]; valproic acid [PMID 21507255, 23179753, 25979313, 28001369, 29427782, 29501571 and 1 more].
CREB1 is affected by volatile organic compound [PMID 32699268]; wortmannin [PMID 15608143, 23626723]; xanthohumol [PMID 27317025]; zebularine [PMID 18830594]; zinc sulfate [PMID 20385217, 21333516].
CREB1 is in a complex with ABCG2; G3BP1; MMP2; NR4A1; PPP2CA; PTGS2; SOD2; SOX2; XPC.